chaetocin
Mus musculus, Comparative Toxicogenomics Database, MeSH C002511

Interactions in context:
- 2-(2-amino-3-methoxyphenyl)-4H-1-benzopyran-4-one inhibits the reaction [[chaetocin co-treated with 1-Methyl-3-isobutylxanthine] results in increased phosphorylation of MAPK1 protein] (PMID 26748310)
- [chaetocin co-treated with 1-Methyl-3-isobutylxanthine] results in increased phosphorylation of MAPK1 protein (PMID 26748310)
- 2-(2-amino-3-methoxyphenyl)-4H-1-benzopyran-4-one inhibits the reaction [[chaetocin co-treated with 1-Methyl-3-isobutylxanthine] results in increased phosphorylation of MAPK3 protein] (PMID 26748310)
- [chaetocin co-treated with 1-Methyl-3-isobutylxanthine] results in increased phosphorylation of MAPK3 protein (PMID 26748310)
- 2-(2-amino-3-methoxyphenyl)-4H-1-benzopyran-4-one inhibits the reaction [chaetocin inhibits the reaction [1-Methyl-3-isobutylxanthine results in increased expression of MITF protein]] (PMID 26748310)
- chaetocin inhibits the reaction [1-Methyl-3-isobutylxanthine results in increased expression of MITF protein] (PMID 26748310)
- chaetocin inhibits the reaction [1-Methyl-3-isobutylxanthine results in increased activity of TYR protein] (PMID 26748310)
- chaetocin inhibits the reaction [1-Methyl-3-isobutylxanthine results in increased expression of and results in increased activity of TYR protein] (PMID 26748310)
- chaetocin inhibits the reaction [1-Methyl-3-isobutylxanthine results in increased expression of TYR mRNA] (PMID 26748310)
- chaetocin inhibits the reaction [1-Methyl-3-isobutylxanthine results in increased expression of TYRP1 mRNA] (PMID 26748310)

Effects on cell and tissue processes:
- 2-(2-amino-3-methoxyphenyl)-4H-1-benzopyran-4-one inhibits the reaction [chaetocin inhibits the reaction [1-Methyl-3-isobutylxanthine results in increased melanin biosynthetic process]], in Skin, Cell Line, Tumor (PMID 26748310)
- chaetocin inhibits the reaction [1-Methyl-3-isobutylxanthine results in increased melanin biosynthetic process], in Skin, Cell Line, Tumor (PMID 26748310)
